Ligand: Uridine triphosphate
Organism: Mus musculus

Receptors in cell-cell communication lists:
P2ry2 (P2Y purinoceptor 2): listed by MEBOCOST; metabolite receptor; PMID 24335194
P2ry4 (P2Y purinoceptor 4): listed by MEBOCOST; metabolite receptor; PMID 24335194
P2ry6 (P2Y purinoceptor 6): listed by MEBOCOST; metabolite receptor; PMID 24335194